GRK7: pathway-derived functional interactions
Reactome functional interaction network. Organism: Homo sapiens.

GRK7 acts on [catalysis] ADORA3, ADRA2B, ADRA2C, ADRB1, ADRB2, ADRB3, CHRM2, CHRM4, DRD2, DRD4, GRM2, GRM3, GRM4, GRM6, GRM7, GRM8, HRH2, HTR1A, HTR1B, HTR1D, HTR1E, HTR1F, HTR4, HTR5A, HTR6, HTR7, OPRD1, OPRK1, OPRL1, OPRM1, SSTR1, SSTR2, SSTR3, SSTR4, SSTR5.
GRK7 acts on and is inhibited (-) by [catalysis, inhibition] RHO.
GRK7 is inhibited by (-) [inhibition] GRK1, RCVRN, SAG.